Tryptophanase (tnaA, b3708, UniProt P0A853); also called L-tryptophan indole-lyase, TNase

Organism: Escherichia coli K-12 MG1655
EC: 4.1.99.1
General function: Involved in lyase activity
Specific function: L-tryptophan + H(2)O = indole + pyruvate + NH(3)

Reactions:
L-Serine => Ammonium + Pyruvic acid (PMID 21988831)

Metabolites:
2-Aminoacrylic acid; 2-aminoprop-2-enoate; Ammonia; Ammonium; Hydrogen ion; Hydrogen sulfide; Indole; L-Cysteine; L-Serine; L-Tryptophan; Pyruvic acid; Water

Gene Ontology:
Function: binding; carbon-carbon lyase activity; catalytic activity; cofactor binding; lyase activity; pyridoxal phosphate binding; tryptophanase activity
Process: aromatic amino acid family metabolic process; cellular amino acid and derivative metabolic process; cellular amino acid derivative metabolic process; cellular amino acid metabolic process; cellular biogenic amine metabolic process; cellular metabolic process; indolalkylamine metabolic process; metabolic process; tryptophan metabolic process

References:
PMID 9278503, PMID 7686882, PMID 6268608, PMID 16738553, PMID 4551944, PMID 16790938, PMID 9298646, PMID 2659590, PMID 2022620, PMID 3902796, PMID 2502187, PMID 18723842